Regulon: PdhR regulon
Species: Serratia proteamaculans 568
Database: RegPrecise 3
Biological process: Pyruvate metabolism
Effector: Pyruvate
Regulator family: GntR/Others
Regulator locus tag: Spro_4012
Regulog: PdhR - Enterobacteriales
Regulator type: Transcription factor
Regulation mode: repressor
Size: 6 genes in 3 operons
Method: comparative genomics reconstruction; positions are relative to the first gene's start codon

Regulated operons:
Operon pdhR-aceE-aceF-lpdA
  Site: GAAATTGGTATTACCAATTGA at -52 (score 6.8)
  pdhR (Spro_4012): Transcriptional repressor for pyruvate dehydrogenase complex, GntR family
  aceE (Spro_4011): Pyruvate dehydrogenase E1 component (EC 1.2.4.1)
  aceF (Spro_4010): Dihydrolipoamide acetyltransferase component of pyruvate dehydrogenase complex (EC 2.3.1.12)
  lpdA (Spro_4009): Dihydrolipoamide dehydrogenase of pyruvate dehydrogenase complex (EC 1.8.1.4) @ Dihydrolipoamide dehydrogenase (EC 1.8.1.4)
Operon Spro_3682
  Site: AACAATGGTTTTACCAAATGG at -82 (score 5.5)
  Spro_3682: stress-induced alternate pyruvate formate-lyase subunit
Operon Spro_1926
  Site: AATTTTGGTATGACCAAATAA at -137 (score 6.4)
  Spro_1926: NADH dehydrogenase
